Pathway figure: Proposed GC-C signaling in colitis
Paper: The guanylate cyclase-C signaling pathway is down-regulated in inflammatory bowel disease. Øystein Brenna, et al. Scand J Gastroenterol. 2015 Oct 3;50(10):1241-1252. PMC4673555, F4
Text mining of the figure suggests these Homo sapiens genes: HNF1A, GUCA2B, GUCY2C, SLC9A3, CFTR, CNGA2, PRKG2, PDE3A, HNF4A, CDX2
Text mining of the figure suggests these Mus musculus genes: Hnf1a, Guca2b, Gucy2c, Slc9a3, Cftr, Cnga2, Prkg2, Pde3a, Hnf4a, Cdx2

Caption: Proposed GC-C signaling in colitis. Direction of filled arrows in frames indicates significantly down- or up-regulated expression of genes encoding transcription factors, GC-C, GC-C ligands (GN and UGN) or cGMP downstream mediators in IBD (blue) and TNBS colitis (red). Down-regulation of transcription factors leads to reduced synthesis of GN (and UGN), which both act in a paracrine, luminocrine and autocrine manner, and reduced synthesis of GC-C, with subsequent decreased intracellular cGMP generation. Reduced cGMP and down-regulation of cGMP-dependent protein kinase II (PKGII) reduce phosphorylation of CFTR and diminish chloride efflux. In addition bicarbonate efflux through an unknown channel decreases. The ion channels CFTR and sodium-hydrogen exchanger (NHE) are also down-regulated. These processes have implications for fluid and ion homeostasis. Both lower cGMP levels and down-regulation of cyclic nucleotide-gated channels (CNG) lead to diminished calcium influx and calcium-sensing receptor (CaR) signaling, with reduced anti-proliferative effects as a consequence []. cGMP-dependent phosphodiesterase (PDE5) which facilitates conversion of cGMP to GMP is down-regulated in IBD and up-regulated in TNBS colitis. cGMP is transported through the basolateral cell membrane, possibly by multidrug-resistance transporter (MRP) 5. Reduced availability of cGMP in the lamina propria and submucosa could hamper inhibition of nociceptors. The figure was adapted and modified from Basu et al. and Fiskerstrand et al. [].
